Caption: Canonical Wnt signaling pathway: In absence of Wnt ligand (left), the destruction complex, consisting of GSK-3β, adenomatous polyposis coli (APC) and axin, hyperphosphorylates β-catenin, which marks it for ubiquitination (Ub) and proteasomal degradation. Binding of Wnt ligand (right) to a frizzled (FZD)/lipoprotein receptor-related protein (LRP) receptor complex leads to the phosphorylation of dishevelled (Dsh) inactivating GSK-3β and preventing the phosphorylation of β-catenin. Non-phosphorylated β-catenin shifts into the nucleus and forms a complex with T-cell factor (TCF)/lymphoid enhancer factor (LEF) activating transcription of Wnt target genes. Furthermore, the expression of zinc-finger transcription factors snail and slug is upregulated. They bind to E-boxes in E-cadherins promoter region and prevent its transcription. Suppresion of E-cadherin offers more available cytoplasmic β-catenin and induces a self-driven positive feedback loop. In conclusion, by losing E-cadherin as an adhesion molecule cells undergo EMT (Arend et al. ; Gasior et al. ; Gatcliffe et al. ). The three inhibitors (SB216763, XAV939 triptolide) used in this study, are shown in their typical domain
Paper: Potential of platinum-resensitization by Wnt signaling modulators as treatment approach for epithelial ovarian cancer. Till Kaltofen, et al. J Cancer Res Clin Oncol. 2020;146(10):2559-2574. PMC7467966, Fig. 1
Pathway figure: Of platinum-resensitization by Wnt signaling modulators as treatment approach for epithelial ovarian cancer
